Aerosols
Rattus norvegicus, Comparative Toxicogenomics Database, MeSH D000336

Aerosols results in decreased expression of mRNA:
- Drd2, Omp, Slc6a3 (PMID 25265048)

Aerosols results in increased expression of mRNA:
- Drd5 (PMID 25265048)

Aerosols affects the expression of mRNA:
- Th (PMID 25265048)

Effects on cell and tissue processes:
- Aerosols affects maintenance of blood-brain barrier, in Olfactory Bulb (PMID 25265048)
